OR2G2 (olfactory receptor, family 2, subfamily G, member 2)
Signalling relations curated in SPIKE. Organism: Homo sapiens.

Member of: Olfactory receptors-F2 (family)